Organism: Bos taurus
Type: enzyme
General function: Involved in protein binding
Specific function: Contactins mediate cell surface interactions during nervous system development. Involved in the formation of paranodal axo-glial junctions in myelinated peripheral nerves and in the signaling between axons and myelinating glial cells via its association with CNTNAP1. Participates in oligodendrocytes generation by acting as a ligand of NOTCH1. Its association with NOTCH1 promotes NOTCH1 activation through the released notch intracellular domain (NICD) and subsequent translocation to the nucleus. Interaction with TNR induces a repulsion of neurons and an inhibition of neurite outgrowth (By similarity).

## Associated metabolites
L-Tyrosine

Protein: Contactin-1 (gene CNTN1, UniProt Q28106, BMDBP02586)